Reactions of EC class 1.8.98 outside named pathways (BKMS-react)

- sulfite reductase (coenzyme F420) (EC 1.8.98.3): hydrogen sulfide + 3 oxidized coenzyme F420 + 3 H2O = sulfite + 3 reduced coenzyme F420
   note: natural substrates, generic, protein
   ids: MetaCyc RXN-15618; BRENDA BR51106
- cysteine-type anaerobic sulfatase-maturating enzyme (EC 1.8.98.7): S-adenosyl-L-methionine + a [sulfatase]-L-cysteine + H2O = a [sulfatase]-3-oxo-L-alanine + 5'-deoxyadenosine + L-methionine + hydrogen sulfide
   note: natural substrates, protein
   ids: MetaCyc RXN-20178; BRENDA BR52096
- sulfiredoxin (EC 1.8.98.2): [1-Cys peroxiredoxin]-(S-hydroxy-S-oxocysteine) + ATP + protein with reduced L-cysteine residues = [1-Cys peroxiredoxin]-(S-hydroxycysteine) + ADP + phosphate + protein with a disulfide bond + H+
   note: natural substrates, generic, protein
   ids: MetaCyc 1.8.98.2-RXN
- dihydromethanophenazine:CoB-CoM heterodisulfide reductase (EC 1.8.98.1): coenzyme B-coenzyme M disulfide + reduced ferredoxin = coenzyme B + coenzyme M + ferredoxin
   note: natural substrates
   ids: BRENDA BS440196
- dihydromethanophenazine:CoB-CoM heterodisulfide reductase (EC 1.8.98.1): N-(7-[(2-sulfoethyl)dithio]heptanoyl)-3-O-phospho-L-threonine + reduced cytochrome b = coenzyme B + coenzyme M + oxidized cytochrome b
   note: natural substrates
   ids: BRENDA BS371050
- dihydromethanophenazine:CoB-CoM heterodisulfide reductase (EC 1.8.98.1): coenzyme B + coenzyme M + methanophenazine = N-(7-[(2-sulfoethyl)dithio]heptanoyl)-3-O-phospho-L-threonine + dihydromethanophenazine
   note: natural substrates
   ids: BRENDA BS356009
- dihydromethanophenazine:CoB-CoM heterodisulfide reductase (EC 1.8.98.1): N-(7-[(2-sulfoethyl)dithio]heptanoyl)-3-O-phospho-L-threonine + H2 = coenzyme B + coenzyme M
   note: natural substrates
   ids: BRENDA BS371049
- sulfiredoxin (EC 1.8.98.2): peroxiredoxin-(S-hydroxy-S-oxocysteine) + ATP + 2 thioredoxin = peroxiredoxin-(S-hydroxycysteine) + ADP + phosphate + thioredoxin disulfide
   note: natural substrates, generic
   ids: BRENDA BS415114
- sulfiredoxin (EC 1.8.98.2): peroxiredoxin-(S-hydroxy-S-oxocysteine) + ATP + 2 R-SH = peroxiredoxin-(S-hydroxycysteine) + ADP + phosphate + R-S-S-R
   note: natural substrates, generic
   ids: BRENDA BR48580
- dihydromethanophenazine:CoB-CoM heterodisulfide reductase (EC 1.8.98.1): coenzyme B-coenzyme M disulfide + dihydromethanophenazine = coenzyme B + coenzyme M + methanophenazine
   note: natural substrates
   ids: BRENDA BS440195
- dihydromethanophenazine:CoB-CoM heterodisulfide reductase (EC 1.8.98.1): DsrC protein disulfide + dihydromethanophenazine = DsrC protein + methanophenazine
   note: natural substrates
   ids: BRENDA BS440230
- dihydromethanophenazine:CoB-CoM heterodisulfide reductase (EC 1.8.98.1): N-(7-[(2-sulfoethyl)dithio]heptanoyl)-3-O-phospho-L-threonine + coenzyme F420H2 = coenzyme B + coenzyme M + coenzyme F420
   note: natural substrates
   ids: BRENDA BS371047